Diagram illustrating the inhibitory effect of GENT
Gentiopicroside (GENT) protects against sepsis induced by lipopolysaccharide (LPS) through the NF-κB signaling pathway. Qiong Wang, et al. Ann Transl Med. 2019 Dec;7(23):731. PMC6990009, F8

Diagram illustrating the inhibitory effect of GENT. GENT, gentiopicroside.

Possible Homo sapiens genes, matched automatically to the figure's text: IRF6, TLR4, CHUK, IKBKB, IL18, IL6
